Organism: Mus musculus

Receptors in cell-cell communication lists:
1. [this ligand] (Gap junction epsilon-1 protein): listed by NeuronChatDB; Gap-junction-protein

Ligand: Gje1
Protein name: Gap junction epsilon-1 protein